MNXR166885: reaction in the MetaNetX namespace

Reaction: lanosteryl ester (MNXM59725) + H2O (WATER) = lanosterol (MNXM736942) + a carboxylate (MNXM739611)
Not balanced or not checked.
Compounds:
- lanosteryl ester (MNXM59725; chebi:52394), C31H49O2*, charge 0, SMILES [*]C(=O)O[C@H]1CC[C@]2(C)C3=C(CC[C@H]2C1(C)C)[C@]1(C)CC[C@H]([C@H](C)CCC=C(C)C)[C@@]1(C)CC3
- H2O (WATER; mnx:WATER), H2O, charge 0, SMILES [H]O[H]
- lanosterol (MNXM736942; chebi:16521), C30H50O, charge 0, SMILES CC(C)=CCC[C@@H](C)[C@H]1CC[C@@]2(C)C3=C(CC[C@]12C)[C@@]1(C)CC[C@H](O)C(C)(C)[C@@H]1CC3
- a carboxylate (MNXM739611; chebi:29067), CO2*, charge -1, SMILES [*]C(=O)[O-]

The same reaction in each source database:
- Rhea 33535: lanosteryl ester + H2O = lanosterol + a carboxylate + H(+)
